The mechanism graph of the regulatory network of PIEZO2 under different circumstance including normal (A) and cancer (B)
Five miRNAs-mediated PIEZO2 downregulation, accompanied with activation of Hedgehog signaling pathway, predicts poor prognosis of breast cancer. Weiyang Lou, et al. Aging (Albany NY). 2019 May 15;11(9):2628-2652. PMC6535055, F9

The mechanism graph of the regulatory network of PIEZO2 under different circumstance including normal (A) and cancer (B). In patients with breast cancer, miRNAs (miR-454-3p, miR-196a-5p, miR-301a-3p, miR-130b-3p and miR-421)-mediated downregulation of PIEZO2 can activate hedgehog signaling pathway by suppressing CDON.

Possible Homo sapiens genes, matched automatically to the figure's text: PIEZO2, CDON, MIR421, LALL
